Prkab1 (protein kinase AMP-activated non-catalytic subunit beta 1)
Rattus norvegicus, PhosphoSitePlus kinase-substrate dataset

Notation: residue and position, then seven residues on each side, with modifiable residues in lower case

Substrates (1):
- Stim1 (stromal interaction molecule 1): S257 GLHRAEQsLHDLQER (in vivo, human kinase); S521 RDLtHsDsESSLHTS (in vivo, human kinase)
